Enterovirus A71 utilizes host cell lipid Beta-oxidation to promote its replication
Enterovirus A71 utilizes host cell lipid β-oxidation to promote its replication. Xiuwen Yang, et al. Front Microbiol. 2022;13:961942. PMC9554258, F7

Model for lipid utilization during EV-A71 infection. The fatty acid biosynthesis pathway is used to generate ATP. Acetyl-CoA carboxylase (ACC) converts acetyl-CoA to malonyl-CoA; Fatty acid synthase (FASN) catalyzes the continuous condensation reaction of malonyl-CoA and acetyl-CoA to generate triglycerides. Triglycerides are then transported into mitochondria by carnitine palmitoyltransferase 1 (CPT1). In mitochondria, triglycerides undergo β-oxidation to acetyl-CoA, which drives the TCA cycle to generate ATP. ATP production supports DNA replication and protein synthesis of EV-A71. EV-A71 replication induces ER stress.

Automatic matches of the figure's words to Homo sapiens gene names (unchecked): ATP8A2, BTG3, ACACA, BMS1, ACACB, FASN, CPT1B
